Pathway figure: The proposed biosynthetic pathway for the synthesis of cmo5U and mcmo5U
Paper: The modified wobble nucleoside uridine-5-oxyacetic acid in tRNAProcmo5UGG promotes reading of all four proline codons in vivo. S. JOAKIM NÄSVALL, et al. RNA. 2004 Oct;10(10):1662-1673. PMC1370651, F2

Caption: The proposed biosynthetic pathway for the synthesis of cmo5U and mcmo5U. The dashed reaction arrows indicate the link between the synthesis of cmo5U and chorismic acid. The arrow denoted A is according to and the arrows denoted B and C are the suggested link between chorismic acid and the synthesis of cmo5U34 according to present results. (X?) A possible unknown derivative of chorismic acid. (U) Uridine, (ho5U) 5-hydroxyuridine, (mo5U) 5-methoxyuridine (cmo5U) uridine-5-oxyacetic acid, (mcmo5U) uridine-5-oxyacetic acid methyl ester.
